Signed pathway graph from Reactome. Organism: Homo sapiens.

ATP activates or gives rise to (+) ADP; Phospho-STAT3
STAT3 activates or gives rise to (+) ADP; Phospho-STAT3
Activated TrkA receptor complex activates or gives rise to (+) Phospho-STAT3

Genes (1): STAT3

Pathway: Signalling to STAT3